A biochemical reaction

[Equation]
S-(2-Hydroxyacyl)glutathione + H2O <=> Glutathione + 2-Hydroxy carboxylate

[Compounds]
  H2O (C00001, H2O)
  Glutathione (C00051, C10H17N3O6S)
  2-Hydroxy carboxylate (C02929, C2H3O3R)
  S-(2-Hydroxyacyl)glutathione (C03899, C12H18N3O8SR)

[Substrate-product pairs]
  Glutathione / S-(2-Hydroxyacyl)glutathione (RC00004)
  2-Hydroxy carboxylate / S-(2-Hydroxyacyl)glutathione (RC00137)

Name of this reaction: S-(2-hydroxyacyl)glutathione hydrolase
KEGG reaction R04090

[Enzymes]
  hydroxyacylglutathione hydrolase (EC 3.1.2.6)

[Cross-references]
  RHEA: 21867
